# ETS1 (ETS proto-oncogene 1, transcription factor)

Organism: Homo sapiens
Source: OmniPath curated transcription factor targets

Targets, with the resources that list them (438):
- ABCB1: CollecTRI, DoRothEA, ExTRI, GEREDB, NTNU.Curated, RegNetwork, SIGNOR, TRED, TRRUST; PMID 11483599, 20392592, 22206665, 9584201
- ACAP3: DoRothEA, PAZAR; PMID 20019798
- ACOT7 (acyl-CoA thioesterase 7): DoRothEA, PAZAR; PMID 20019798
- ACTB: DoRothEA, ENCODE-proximal, HOCOMOCO, PAZAR, ReMap
- ACTRT2: DoRothEA, PAZAR; PMID 20019798
- AGTRAP: DoRothEA, PAZAR; PMID 20019798
- AIF1L: ENCODE-proximal
- ALDH4A1 (aldehyde dehydrogenase 4 family member A1): DoRothEA, PAZAR; PMID 20019798
- ANGPT2: ARACNe-GTEx, CollecTRI, DoRothEA, DoRothEA-A, ExTRI, HTRI, HTRIdb, NTNU.Curated, RegNetwork, TRED, TRRUST; PMID 15003510, 17287278, 18720385
- ANKRD30BL: DoRothEA, ENCODE-proximal, PAZAR
- ANPEP: CollecTRI, DoRothEA, ExTRI, NTNU.Curated, RegNetwork, TFactS, TRED, TRRD, TRRUST; PMID 14507917, 9786929
- AOC3: ENCODE-distal
- AP2S1 (adaptor related protein complex 2 subunit sigma 1): DoRothEA, ENCODE-proximal, PAZAR
- ARHGEF19: DoRothEA, PAZAR; PMID 20019798
- ARVCF: ENCODE-proximal
- ASPSCR1: DoRothEA, ENCODE-distal, PAZAR
- ASXL1: DoRothEA, ENCODE-proximal, PAZAR
- ATAD3A: DoRothEA, PAZAR; PMID 20019798
- ATAD3B: DoRothEA, PAZAR; PMID 20019798
- ATP13A2 (ATPase cation transporting 13A2): DoRothEA, PAZAR; PMID 20019798
- ATP2A3: CollecTRI, DoRothEA, DoRothEA-A, ExTRI, GOA, NTNU.Curated, PAZAR, RegNetwork, SIGNOR, TRED; PMID 12119294
- ATP5F1D: DoRothEA, ENCODE-proximal, PAZAR
- ATXN2: CollecTRI, DoRothEA, ExTRI, NTNU.Curated, PAZAR, TRRUST; PMID 22914732
- AURKAIP1: DoRothEA, JASPAR, PAZAR; PMID 20019798
- B3GALT6: DoRothEA, PAZAR; PMID 20019798
- BAG6: ENCODE-proximal
- BANP: DoRothEA, ENCODE-proximal, PAZAR
- BAX: CollecTRI, DoRothEA, DoRothEA-A, ExTRI, HTRI, HTRIdb, NTNU.Curated, PAZAR, SIGNOR, TRRUST; PMID 17213822
- BCR: DoRothEA, ENCODE-proximal, PAZAR, ReMap
- BMP4: CollecTRI, DoRothEA, ExTRI, HOCOMOCO, NTNU.Curated, PAZAR, RegNetwork, TRED, TRRUST; PMID 15695386, 19431154
- BTBD10: DoRothEA, ENCODE-proximal, PAZAR
- C12orf57: DoRothEA, ENCODE-proximal, PAZAR
- C1orf159 (chromosome 1 open reading frame 159): DoRothEA, ENCODE-proximal, PAZAR; PMID 20019798
- C1orf174: DoRothEA, PAZAR; PMID 20019798
- C6orf47 (chromosome 6 open reading frame 47): ENCODE-proximal
- CA5A: DoRothEA, ENCODE-distal, PAZAR
- CA9: CollecTRI, DoRothEA, TRRUST; PMID 18381358
- CAMK2N1: DoRothEA, PAZAR; PMID 20019798
- CAMTA1: DoRothEA, PAZAR; PMID 20019798
- CAPZB: DoRothEA, PAZAR; PMID 20019798
- CASP1: CollecTRI, DoRothEA, ExTRI, NTNU.Curated, TRRUST; PMID 16103071
- CASP9: DoRothEA, PAZAR; PMID 20019798
- CCDC116: ENCODE-proximal
- CCDC163: ENCODE-proximal
- CCDC90B (coiled-coil domain containing 90B): DoRothEA, ENCODE-proximal, PAZAR
- CCN2: CollecTRI, DoRothEA, ExTRI, NTNU.Curated, PAZAR, TRRUST; PMID 16469114, 16829517, 18798011
- CCNL2: DoRothEA, PAZAR; PMID 20019798
- CD6: CollecTRI, DoRothEA, ExTRI, NTNU.Curated, PAZAR, TRRUST; PMID 19446338
- CD7: DoRothEA, ENCODE-distal, PAZAR
- CD79A: CollecTRI, ENCODE-distal, ExTRI, NTNU.Curated; PMID 1409581, 14500810, 19616560
- CD8A: CollecTRI, DoRothEA, RegNetwork, SIGNOR, TRED, TRRUST; PMID 8413295
- CDC42: DoRothEA, PAZAR; PMID 20019798
- CDC45: DoRothEA, ENCODE-proximal, JASPAR, PAZAR
- CDC5L: DoRothEA, ENCODE-proximal, PAZAR
- CDK11A: CollecTRI, DoRothEA, DoRothEA-A, PAZAR, RegNetwork, TFactS, TRED; PMID 15087126, 20019798
- CDK12 (cyclin dependent kinase 12): DoRothEA, ENCODE-proximal, PAZAR
- CDK2: KEGG
- CDK5: ENCODE-proximal
- CDKN1A: CollecTRI, DoRothEA, ExTRI, NTNU.Curated, RegNetwork, TRED, TRRUST; PMID 12740370, 18955504
- CDKN2A: CollecTRI, DoRothEA, ExTRI, KEGG, NTNU.Curated, TRRUST; PMID 11234019, 17370299, 19240179, 22714536
- CEACAM21: ENCODE-distal
- CEACAM5 (CEA cell adhesion molecule 5): ENCODE-distal
- CEACAM6 (CEA cell adhesion molecule 6): ENCODE-distal
- CELA3A: DoRothEA, PAZAR; PMID 20019798
- CENPS: DoRothEA, PAZAR; PMID 20019798
- CEP104: DoRothEA, PAZAR; PMID 20019798
- CEP290: DoRothEA, ENCODE-proximal, PAZAR
- CFAP74: DoRothEA, PAZAR; PMID 20019798
- CFL1 (cofilin 1): DoRothEA, ENCODE-proximal, ReMap
- CHCHD4: ENCODE-proximal
- CHMP4B: DoRothEA, ENCODE-proximal, PAZAR
- CHUK: CollecTRI, DoRothEA, DoRothEA-A, ExTRI, HTRI, HTRIdb, JASPAR, NTNU.Curated, PAZAR, RegNetwork, TFactS, TRED, TRRUST; PMID 15469934
- CIP2A: DoRothEA, PAZAR, TRRUST; PMID 24280132
- CLIC1: DoRothEA, ENCODE-proximal, PAZAR
- CNFN: ENCODE-distal
- COASY: DoRothEA, ENCODE-proximal, PAZAR
- COL1A1: CollecTRI, DoRothEA, PAZAR, TRRUST; PMID 16564026
- COMT: DoRothEA, ENCODE-proximal, JASPAR, PAZAR
- COQ4: ENCODE-proximal
- COX11: DoRothEA, ENCODE-proximal, PAZAR
- CPLANE2: DoRothEA, HOCOMOCO, PAZAR; PMID 20019798
- CR1: CollecTRI, DoRothEA, TRRUST; PMID 10533284
- CRKL: DoRothEA, ENCODE-proximal, PAZAR
- CROCC: DoRothEA, PAZAR; PMID 20019798
- CRTC2: ENCODE-proximal
- CRYAB: CollecTRI, DoRothEA, ExTRI, HTRI, HTRIdb, NTNU.Curated; PMID 19205872
- CSF2: CollecTRI, CytReg, DoRothEA, ExTRI, GEREDB, NTNU.Curated, RegNetwork, TFactS, TRED, TRRD, TRRUST; PMID 12475968, 15123671, 15907486, 7478534, 8611694, 9190901
- CSF3R: CollecTRI, DoRothEA, RegNetwork, TRED, TRRUST; PMID 7964503
- CSNK2A1: CollecTRI, DoRothEA, ExTRI, NTNU.Curated, PAZAR, RegNetwork, TFactS, TRED, TRRD, TRRUST; PMID 10849443, 19027835
- CSNK2B: CollecTRI, DoRothEA, ENCODE-proximal, PAZAR, RegNetwork, TRED, TRRUST; PMID 11389726
- CTNNBIP1: DoRothEA, PAZAR; PMID 20019798
- CTSB: CollecTRI, DoRothEA, ExTRI, NTNU.Curated, PAZAR, RegNetwork, TRED, TRRUST; PMID 10701774
- CTU2 (cytosolic thiouridylase subunit 2): ENCODE-proximal
- CXCL16: ENCODE-distal
- CXCR4: CollecTRI, DoRothEA, ExTRI, NTNU.Curated, PAZAR, TRRUST; PMID 16840440, 21741415
- CYB5D1: ENCODE-proximal
- DCAF16 (DDB1 and CUL4 associated factor 16): DoRothEA, ENCODE-proximal, PAZAR
- DCAF6 (DDB1 and CUL4 associated factor 6): DoRothEA, ENCODE-proximal, PAZAR
- DDAH2: ENCODE-proximal
- DDI2: DoRothEA, PAZAR; PMID 20019798
- DDOST: DoRothEA, JASPAR, PAZAR; PMID 20019798
- DENR: DoRothEA, ENCODE-proximal, PAZAR
- DFFA: ENCODE-proximal
- DGCR2: DoRothEA, ENCODE-proximal, PAZAR
- DGCR6L: DoRothEA, ENCODE-proximal, PAZAR
- DGCR8: DoRothEA, ENCODE-proximal, PAZAR
- DHRS3: DoRothEA, PAZAR; PMID 20019798
- DISP3: DoRothEA, PAZAR; PMID 20019798
- DNAJC11: DoRothEA, PAZAR; PMID 20019798
- DNM1: DoRothEA, ENCODE-proximal, PAZAR
- DPEP1: DoRothEA, ENCODE-distal, PAZAR
- DUSP6: ARACNe-GTEx, CollecTRI, DoRothEA, ExTRI, NTNU.Curated, PAZAR, TRRUST; PMID 20097731
- ECE1: ARACNe-GTEx, CollecTRI, DoRothEA, DoRothEA-A, ExTRI, NTNU.Curated, PAZAR, ReMap, RegNetwork, SIGNOR, TRED, TRRUST; PMID 11723240, 20019798, 9595399
- EFHD2: DoRothEA, PAZAR; PMID 20019798
- EGR1: CollecTRI, DoRothEA, DoRothEA-A, ENCODE-proximal, HTRI, HTRIdb, KEGG, PAZAR, RegNetwork, TFactS, TRED, TRRUST; PMID 19074849, 9207063
- EIF4G3: DoRothEA, PAZAR; PMID 20019798
- EMSY: CollecTRI, DoRothEA, PAZAR, TRRUST; PMID 24582497
- ENO1: DoRothEA, PAZAR; PMID 20019798
- EPCIP-AS1: DoRothEA, ENCODE-proximal, PAZAR
- EPHA2 (EPH receptor A2): DoRothEA, PAZAR, ReMap; PMID 20019798
- ERCC6L2: DoRothEA, ENCODE-proximal, HOCOMOCO, PAZAR
- ERCC6L2-AS1: DoRothEA, ENCODE-proximal, PAZAR
- ERG: ARACNe-GTEx, CollecTRI, DoRothEA, ReMap, TRRUST; PMID 7731694
- ESS2: DoRothEA, ENCODE-proximal, PAZAR
- ETFB: ENCODE-distal
- ETV4: DoRothEA, ENCODE-distal, PAZAR, RegNetwork, TRED
- EXOSC10: DoRothEA, PAZAR; PMID 20019798
- F13A1: CollecTRI, DoRothEA, RegNetwork, TRED, TRRUST; PMID 10037697
- FAAP20 (FA core complex associated protein 20): DoRothEA, PAZAR, ReMap; PMID 20019798
- FABP3: ENCODE-distal
- FAHD2B: ENCODE-distal
- FAM135A: DoRothEA, ENCODE-proximal, PAZAR
- FAM78A: DoRothEA, ENCODE-proximal, PAZAR, ReMap
- FASLG (Fas ligand): CollecTRI, DoRothEA, DoRothEA-A, ExTRI, HTRI, HTRIdb, NTNU.Curated, PAZAR; PMID 11970950, 20617570
- FBLIM1: DoRothEA, PAZAR; PMID 20019798
- FBXL19-AS1: ENCODE-proximal
- FBXO2: DoRothEA, PAZAR; PMID 20019798
- FBXO42: DoRothEA, PAZAR; PMID 20019798
- FEM1A: DoRothEA, ENCODE-proximal, PAZAR
- FGFBP1 (fibroblast growth factor binding protein 1): CollecTRI, DoRothEA, RegNetwork, TRED, TRRUST; PMID 9668098
- FGL1: ENCODE-distal
- FIBCD1: ENCODE-proximal
- FLI1: ARACNe-GTEx, CollecTRI, DoRothEA, ExTRI, NTNU.Curated, PAZAR, TRRUST; PMID 11991951, 19829305
- FLT1: ARACNe-GTEx, CollecTRI, DoRothEA, ExTRI, NTNU.Curated, PAZAR, ReMap, RegNetwork, TFactS, TRED, TRRUST; PMID 10554042, 16861237, 18625704
- FOS (Fos proto-oncogene, AP-1 transcription factor subunit): CollecTRI, DoRothEA, DoRothEA-A, KEGG, NTNU.Curated, PAZAR, RegNetwork, SIGNOR, TFactS, TRED, TRRD; PMID 1722028, 8262053, 9349499
- FOXD1: CollecTRI, DoRothEA, ExTRI, NTNU.Curated, PAZAR, RegNetwork, TFactS, TRED, TRRD, TRRUST; PMID 9867825
- G6PC1: ENCODE-distal
- GLTPD2: DoRothEA, ENCODE-distal, PAZAR
- GNB1: ARACNe-GTEx, DoRothEA, PAZAR; PMID 20019798
- GNB1L: ENCODE-proximal
- GP1BB: ENCODE-proximal
- GP6: CollecTRI, DoRothEA, PAZAR, RegNetwork, SIGNOR, TRED, TRRUST; PMID 12377757
- GPANK1: ENCODE-proximal
- GPR157: DoRothEA, PAZAR; PMID 20019798
- GRK4: DoRothEA, ENCODE-proximal, PAZAR
- GRPR: CollecTRI, DoRothEA, ExTRI, NTNU.Curated, RegNetwork, TRED, TRRUST; PMID 15300220
- GSK3A: DoRothEA, ENCODE-proximal, PAZAR
- GSPT1: DoRothEA, ENCODE-proximal, PAZAR
- H1-2: DoRothEA, ENCODE-proximal, PAZAR
- H1-3: DoRothEA, ENCODE-proximal, PAZAR
- H1-4: DoRothEA, ENCODE-proximal, PAZAR
- H1-5: ENCODE-proximal
- H2AC12: DoRothEA, ENCODE-proximal, PAZAR
- H2AC17: DoRothEA, ENCODE-proximal, PAZAR
- H2AC7: ENCODE-proximal
- H2AC8: DoRothEA, ENCODE-proximal, PAZAR
- H2BC11: DoRothEA, ENCODE-proximal, PAZAR
- H2BC12: DoRothEA, ENCODE-proximal, PAZAR
- H2BC17 (H2B clustered histone 17): DoRothEA, ENCODE-proximal, PAZAR
- H2BC5: DoRothEA, ENCODE-proximal, PAZAR
- H2BC6: ENCODE-proximal
- H3-3B: DoRothEA, ENCODE-proximal, PAZAR
- H3C3: DoRothEA, ENCODE-proximal, PAZAR
- H4C9: DoRothEA, ENCODE-proximal, JASPAR, PAZAR
- H6PD (hexose-6-phosphate dehydrogenase/glucose 1-dehydrogenase): DoRothEA, PAZAR; PMID 20019798
- HCFC1R1: DoRothEA, ENCODE-proximal, ReMap
- HES3: DoRothEA, PAZAR; PMID 20019798
- HIRA: ENCODE-proximal
- HMOX1: CollecTRI, DoRothEA, ExTRI, GEREDB, NTNU.Curated, RegNetwork, TRED, TRRUST; PMID 10022513, 15590657, 16310515, 20348279
- HNRNPH3: DoRothEA, ENCODE-proximal, PAZAR
- HP1BP3: DoRothEA, PAZAR; PMID 20019798
- HPGD: CollecTRI, DoRothEA, RegNetwork, TRED, TRRUST; PMID 10650939
- IFFO2: DoRothEA, PAZAR; PMID 20019798
- IFRD2: DoRothEA, ENCODE-proximal, PAZAR
- IGFBP1: CollecTRI, DoRothEA, TRRUST; PMID 21401636
- IL2: CollecTRI, CytReg, DoRothEA, ExTRI, NTNU.Curated, RegNetwork, TRED, TRRUST; PMID 24019486, 7876544, 9780181
- IL2RB: CollecTRI, DoRothEA, HOCOMOCO, RegNetwork, TFactS, TRED, TRRD, TRRUST; PMID 8413220
- IL3: CollecTRI, CytReg, DoRothEA, PAZAR, RegNetwork, TFactS, TRED, TRRD, TRRUST; PMID 12387738, 25861992, 8704203
- IL5: CollecTRI, CytReg, DoRothEA, ExTRI, GEREDB, NTNU.Curated, RegNetwork, TRED, TRRUST; PMID 10212281, 16373364, 17845581, 25861992
- INTS11 (integrator complex subunit 11): DoRothEA, PAZAR; PMID 20019798
- INTS9: DoRothEA, ENCODE-proximal, PAZAR
- IREB2: DoRothEA, ENCODE-proximal, PAZAR
- ISG15: DoRothEA, PAZAR; PMID 20019798
- ITGB3 (integrin subunit beta 3): ARACNe-GTEx, CollecTRI, DoRothEA, RegNetwork, TRED, TRRUST; PMID 11556732
- JAK3: ARACNe-GTEx, CollecTRI, DoRothEA, DoRothEA-A, HTRI, HTRIdb, PAZAR, RegNetwork, TRED; PMID 12794134
- KAZN: DoRothEA, PAZAR; PMID 20019798
- KCNAB2: DoRothEA, PAZAR, ReMap; PMID 20019798
- KIAA2013: DoRothEA, PAZAR; PMID 20019798
- KIF1B: DoRothEA, PAZAR; PMID 20019798
- KLHL21: DoRothEA, HOCOMOCO, PAZAR; PMID 20019798
- KLHL22 (kelch like family member 22): DoRothEA, ENCODE-proximal, PAZAR
- LAMTOR2: ENCODE-proximal
- LCK: CollecTRI, DoRothEA, HOCOMOCO, PAZAR, RegNetwork, TRED, TRRUST; PMID 7970721
- LCP1: CollecTRI, DoRothEA, DoRothEA-A, PAZAR, RegNetwork, TRED; PMID 12082130
- LGALS7B: ENCODE-distal
- LRRC47: DoRothEA, PAZAR; PMID 20019798
- LRSAM1: DoRothEA, ENCODE-proximal, PAZAR
- LSM3: DoRothEA, ENCODE-proximal, PAZAR
- LUC7L2: ENCODE-proximal
- LYSMD1: ENCODE-proximal
- LYZ: CollecTRI, DoRothEA, ENCODE-distal, GEREDB, RegNetwork, TRED; PMID 15907486
- LZIC: DoRothEA, PAZAR; PMID 20019798
- LZTR1: DoRothEA, ENCODE-proximal, PAZAR
- MAD2L1BP: DoRothEA, ENCODE-proximal, HOCOMOCO, PAZAR
- MAD2L2 (mitotic arrest deficient 2 like 2): DoRothEA, PAZAR; PMID 20019798
- MAP2K2: DoRothEA, ENCODE-proximal, PAZAR
- MAPK1: DoRothEA, ENCODE-proximal, PAZAR
- MAPK14: DoRothEA, ENCODE-proximal, PAZAR
- MARCHF7: DoRothEA, ENCODE-proximal, PAZAR
- MDH2: ENCODE-proximal
- MDM2: CollecTRI, DoRothEA, PAZAR, RegNetwork, TFactS, TRED, TRRUST; PMID 11424091
- MED15: DoRothEA, ENCODE-proximal, PAZAR, ReMap
- MFN2: DoRothEA, PAZAR; PMID 20019798
- MGAT5: CollecTRI, DoRothEA, ExTRI, GEREDB, NTNU.Curated, PAZAR, TFactS, TRRD, TRRUST; PMID 10438459, 10571019, 10646865, 10749681, 8900148
- MICOS10: DoRothEA, HOCOMOCO, PAZAR; PMID 20019798
- MMACHC (metabolism of cobalamin associated C): DoRothEA, ENCODE-proximal, PAZAR
- MMP1: CollecTRI, DoRothEA, ExTRI, KEGG, NTNU.Curated, TRRUST; PMID 10949659, 11556732, 11829472, 11830328, 15247905, 15972796, 16278291, 16317516 and 7 more
- MMP10: CollecTRI, DoRothEA, TRRUST; PMID 20432469
- MMP13: CollecTRI, DoRothEA, DoRothEA-A, ExTRI, GEREDB, NTNU.Curated, PAZAR, SIGNOR, TRRUST; PMID 11852231, 16127276, 18639639, 22270366, 8683934, 9138284
- MMP3: CollecTRI, DoRothEA, DoRothEA-A, ExTRI, GEREDB, HTRI, HTRIdb, NTNU.Curated, RegNetwork, TRED, TRRUST; PMID 10358095, 10949659, 11556732, 12034715, 16127276, 16652151, 18639639, 23934190 and 2 more
- MMP9: CollecTRI, DoRothEA, ExTRI, KEGG, NTNU.Curated, PAZAR, RegNetwork, SIGNOR, TFactS, TRED, TRRD, TRRUST; PMID 10949659, 11556732, 15949416, 16722933, 22206665, 22270366
- MORN1: DoRothEA, PAZAR; PMID 20019798
- MRPL20: DoRothEA, PAZAR; PMID 20019798
- MRPL24: DoRothEA, ENCODE-proximal, PAZAR
- MRPL40: ENCODE-proximal
- MRTO4: DoRothEA, PAZAR; PMID 20019798
- MTHFR: DoRothEA, PAZAR; PMID 20019798
- MTOR (mechanistic target of rapamycin kinase): DoRothEA, PAZAR; PMID 20019798
- MUC4 (mucin 4, cell surface associated): CollecTRI, DoRothEA, ExTRI, NTNU.Curated, SIGNOR, TRRUST; PMID 19757157
- MUC5AC: CollecTRI, DoRothEA, ExTRI, HTRI, HTRIdb, NTNU.Curated; PMID 18676374
- MUL1: DoRothEA, PAZAR; PMID 20019798
- MXRA8: DoRothEA, PAZAR; PMID 20019798
- MYB: CollecTRI, DoRothEA, DoRothEA-A, FANTOM4, HTRI, HTRIdb, PAZAR, RegNetwork, TRED, TRRUST; PMID 7848925, 8999884
- NAA38: DoRothEA, ENCODE-proximal, PAZAR
- NADK: DoRothEA, PAZAR; PMID 20019798
- NBPF1: DoRothEA, ENCODE-proximal, PAZAR; PMID 20019798
- NBPF3: DoRothEA, PAZAR; PMID 20019798
- NCAPG (non-SMC condensin I complex subunit G): ENCODE-proximal
- NCKAP1: KEGG
- NDC1: DoRothEA, ENCODE-proximal, PAZAR
- NDRG1: CollecTRI, DoRothEA, PAZAR, TRRUST; PMID 18381358
- NECAP2: DoRothEA, PAZAR; PMID 20019798
- NKTR: ENCODE-proximal
- NKX3-1: CollecTRI, DoRothEA, ExTRI, NTNU.Curated, TRRUST; PMID 20842667
- NOC2L (NOC2 like nucleolar associated transcriptional repressor): DoRothEA, HOCOMOCO, PAZAR; PMID 20019798
- NOP14: ENCODE-proximal
- NOTUM: DoRothEA, ENCODE-distal, PAZAR
- NPHP4: DoRothEA, PAZAR; PMID 20019798
- NTHL1: DoRothEA, ENCODE-proximal, JASPAR, RegNetwork, TRED
- NUDCD1: DoRothEA, ENCODE-proximal, PAZAR
- NUP214 (nucleoporin 214): DoRothEA, ENCODE-proximal, PAZAR, ReMap
- ORMDL3: CollecTRI, DoRothEA, ENCODE-proximal, ExTRI, NTNU.Curated, PAZAR; PMID 22546552
- OTUD3: DoRothEA, PAZAR; PMID 20019798
- P2RX6: DoRothEA, ENCODE-proximal, PAZAR
- PADI1 (peptidyl arginine deiminase 1): DoRothEA, PAZAR; PMID 20019798
- PAFAH2: DoRothEA, ENCODE-proximal, PAZAR
- PANK4: DoRothEA, ENCODE-proximal, PAZAR; PMID 20019798
- PARK7: DoRothEA, PAZAR; PMID 20019798
- PARP1: CollecTRI, DoRothEA, ExTRI, GEREDB, NTNU.Curated, PAZAR, RegNetwork, TRED, TRRUST; PMID 10435618, 11973649, 24448423
- PAX7: DoRothEA, PAZAR; PMID 20019798
- PAXBP1: ENCODE-proximal
- PDE4DIP: DoRothEA, ENCODE-proximal, PAZAR
- PEX10: DoRothEA, PAZAR; PMID 20019798
- PEX14: DoRothEA, PAZAR, ReMap; PMID 20019798
- PF4: CollecTRI, DoRothEA, ExTRI, NTNU.Curated, RegNetwork, TFactS, TRED, TRRUST; PMID 12609849, 12732210, 14673175, 21931859, 23848403, 9874259
- PGD: DoRothEA, PAZAR; PMID 20019798
- PHF13: ENCODE-proximal
- PHF19: DoRothEA, ENCODE-proximal, PAZAR, ReMap
- PI4KA: DoRothEA, ENCODE-proximal, PAZAR
- PIK3CD: DoRothEA, PAZAR; PMID 20019798
- PLAU: ARACNe-GTEx, CollecTRI, DoRothEA, ExTRI, GEREDB, NTNU.Curated, RegNetwork, TRED, TRRUST; PMID 10211993, 11556732, 15247905, 16127276, 18772901, 20645833, 8683934, 9185999
- PLEKHG5: DoRothEA, PAZAR, ReMap; PMID 20019798
- PNKD: DoRothEA, ENCODE-proximal, PAZAR
- POLDIP3: ENCODE-proximal
- PPIL2: DoRothEA, ENCODE-proximal, PAZAR
- PPM1F: DoRothEA, ENCODE-proximal, ReMap
- PPP1R10: DoRothEA, ENCODE-proximal, PAZAR
- PPP4R3B: DoRothEA, ENCODE-proximal, PAZAR
- PRAME: ENCODE-proximal
- PRCC: DoRothEA, ENCODE-proximal, PAZAR
- PRDM2: DoRothEA, PAZAR; PMID 20019798
- PRDX1 (peroxiredoxin 1): DoRothEA, ENCODE-proximal, PAZAR
- PRKCZ: DoRothEA, PAZAR; PMID 20019798
- PRL: CollecTRI, DoRothEA, ExTRI, NTNU.Curated, RegNetwork, TFactS, TRED, TRRUST; PMID 10652292, 11222776, 12200232, 12242337, 12668863, 19887646, 21401636, 8524243 and 1 more
- PROM2: ENCODE-distal
- PRXL2B: DoRothEA, PAZAR; PMID 20019798
- PSMD5: DoRothEA, ENCODE-proximal, PAZAR
- PTHLH (parathyroid hormone like hormone): CollecTRI, DoRothEA, ExTRI, NTNU.Curated, RegNetwork, TFactS, TRED, TRRUST; PMID 10612419, 11590145, 12628005, 12850290, 15072578, 15889157, 8063775, 8371355 and 1 more
- PUF60: DoRothEA, ENCODE-proximal, PAZAR
- QRFP: ENCODE-proximal
- QRICH1: DoRothEA, ENCODE-proximal, PAZAR
- QTRT1: DoRothEA, ENCODE-proximal, PAZAR
- RAB34: ENCODE-distal
- RAB36: ENCODE-proximal
- RANBP1: DoRothEA, ENCODE-proximal, PAZAR
- RANBP10 (RAN binding protein 10): DoRothEA, ENCODE-proximal, PAZAR
- RAP1GAP: DoRothEA, PAZAR; PMID 20019798
- RBM39: DoRothEA, ENCODE-proximal, HOCOMOCO, PAZAR, ReMap
- RCC2: DoRothEA, PAZAR; PMID 20019798
- RERE: DoRothEA, PAZAR, ReMap; PMID 20019798
- RHOC: CollecTRI, DoRothEA, ExTRI, NTNU.Curated, TRRUST; PMID 16715134, 21732343, 23474984
- RNF166: DoRothEA, ENCODE-proximal, PAZAR
- RNF167: DoRothEA, ENCODE-proximal, PAZAR
- RPL10A: DoRothEA, ENCODE-proximal, PAZAR
- RPL12: DoRothEA, ENCODE-proximal, PAZAR
- RPL13A: DoRothEA, ENCODE-proximal, PAZAR
- RPL22: DoRothEA, PAZAR; PMID 20019798
- RPL23A: DoRothEA, ENCODE-proximal, PAZAR
- RPS11: DoRothEA, ENCODE-proximal, PAZAR
- RPS19: DoRothEA, ENCODE-proximal, PAZAR
- RPS2 (ribosomal protein S2): DoRothEA, ENCODE-proximal, PAZAR
- RSPH14 (radial spoke head 14 homolog): DoRothEA, ENCODE-proximal, PAZAR
- RTL10: DoRothEA, ENCODE-proximal, PAZAR
- S100A4: KEGG
- SAMD11: DoRothEA, PAZAR; PMID 20019798
- SCAF1: DoRothEA, ENCODE-proximal, PAZAR
- SCNM1: DoRothEA, ENCODE-proximal, PAZAR
- SDF2L1: DoRothEA, ENCODE-proximal, PAZAR
- SDHB (succinate dehydrogenase complex iron sulfur subunit B): DoRothEA, PAZAR; PMID 20019798
- SEPTIN5: ENCODE-proximal
- SGK1: DoRothEA, ENCODE-distal, PAZAR, ReMap
- SIRT2: DoRothEA, ENCODE-proximal, PAZAR
- SKI: DoRothEA, PAZAR, ReMap; PMID 20019798
- SLC25A1: DoRothEA, ENCODE-proximal, PAZAR
- SLC25A11 (solute carrier family 25 member 11): ENCODE-proximal
- SLC25A33: DoRothEA, PAZAR; PMID 20019798
- SLC26A3: CollecTRI, DoRothEA, RegNetwork, SIGNOR, TRED, TRRUST; PMID 7935445
- SLC27A4: DoRothEA, ENCODE-proximal, PAZAR
- SLC35B4: DoRothEA, ENCODE-proximal, PAZAR
- SLC35E2B: DoRothEA, JASPAR, PAZAR; PMID 20019798
- SMG5: DoRothEA, ENCODE-proximal, PAZAR
- SNAP29: ENCODE-proximal
- SNHG12: DoRothEA, ENCODE-proximal, PAZAR
- SPATA21 (spermatogenesis associated 21): DoRothEA, PAZAR; PMID 20019798
- SPEN: DoRothEA, PAZAR; PMID 20019798
- SPRY2: CollecTRI, DoRothEA, PAZAR, RegNetwork, TRED, TRRUST; PMID 14644509
- SPSB1: DoRothEA, PAZAR; PMID 20019798
- SQSTM1: CollecTRI, DoRothEA, ReMap, TRRUST; PMID 9762895
- SRM: DoRothEA, PAZAR; PMID 20019798
- SRSF10: DoRothEA, ENCODE-proximal, PAZAR
- SSU72: DoRothEA, PAZAR; PMID 20019798
- ST3GAL2: DoRothEA, ENCODE-proximal, PAZAR, ReMap
- STRIP1: DoRothEA, ENCODE-proximal, PAZAR
- STX5: DoRothEA, ENCODE-proximal, PAZAR
- STXBP4: ENCODE-proximal
- STYXL1: DoRothEA, ENCODE-proximal, PAZAR
- SUPT5H: DoRothEA, ENCODE-proximal, PAZAR
- SZRD1: DoRothEA, JASPAR, PAZAR; PMID 20019798
- TAF12: CollecTRI, DoRothEA, PAZAR, TRRUST; PMID 18567809
- TANGO2: DoRothEA, ENCODE-proximal, PAZAR
- TARDBP: DoRothEA, PAZAR; PMID 20019798
- TAS1R1: DoRothEA, PAZAR; PMID 20019798
- TBX22: CollecTRI, SIGNOR; PMID 25373698
- TBXA2R: CollecTRI, DoRothEA, DoRothEA-A, ExTRI, HTRI, HTRIdb, NTNU.Curated, TRRUST; PMID 18698092
- TBXAS1: CollecTRI, DoRothEA, RegNetwork, SIGNOR, TRED, TRRUST; PMID 14586398
- TCEA2: DoRothEA, ENCODE-proximal, PAZAR
- TCEANC2: DoRothEA, ENCODE-proximal, PAZAR
- TERT: CollecTRI, DoRothEA, ExTRI, NTNU.Curated, PAZAR, TRRUST; PMID 16556873, 20842112
- TFAP2A: CollecTRI, DoRothEA, ExTRI, FANTOM4, NTNU.Curated, RegNetwork, TRED, TRRUST; PMID 12843180
- TGFBR2: ARACNe-GTEx, CollecTRI, DoRothEA, PAZAR, RegNetwork, TRED, TRRUST; PMID 10508522, 14976186
- THAP3 (THAP domain containing 3): DoRothEA, PAZAR; PMID 20019798
- THAP7: DoRothEA, ENCODE-proximal, PAZAR
- TLCD1: DoRothEA, ENCODE-proximal, PAZAR
- TM4SF5: ENCODE-distal
- TMEM115: DoRothEA, ENCODE-proximal, PAZAR
- TMEM158: CollecTRI, DoRothEA, TRRUST; PMID 11822868
- TMEM18: DoRothEA, ENCODE-proximal, PAZAR
- TMEM201 (transmembrane protein 201): DoRothEA, PAZAR; PMID 20019798
- TMEM209: DoRothEA, ENCODE-proximal, PAZAR
- TMEM43: DoRothEA, ENCODE-proximal, PAZAR
- TMEM52 (transmembrane protein 52): DoRothEA, PAZAR; PMID 20019798
- TMEM59: ENCODE-proximal
- TMEM79: ENCODE-proximal
- TMUB1 (transmembrane and ubiquitin like domain containing 1): DoRothEA, ENCODE-proximal, PAZAR
- TNC: CollecTRI, DoRothEA, DoRothEA-A, ExTRI, GOA, NTNU.Curated, RegNetwork, SIGNOR, TRED, TRRUST; PMID 10618716, 14734780, 15001984, 16245312
- TNF: CollecTRI, CytReg, DoRothEA, DoRothEA-A, ExTRI, HTRI, HTRIdb, NTNU.Curated, PAZAR, RegNetwork, TRED; PMID 10913190, 12509451, 16199883, 7896795, 9780181
- TNFRSF14: DoRothEA, PAZAR; PMID 20019798
- TNFRSF1B (TNF receptor superfamily member 1B): ARACNe-GTEx, DoRothEA, PAZAR; PMID 20019798
- TNFRSF4: ARACNe-GTEx, DoRothEA, PAZAR; PMID 20019798
- TNFRSF8: CollecTRI, DoRothEA, DoRothEA-A, PAZAR, RegNetwork, TRED; PMID 20019798
- TNFSF14: CollecTRI, CytReg, DoRothEA, PAZAR, RegNetwork, TRED, TRRUST; PMID 12215452
- TOP3B: DoRothEA, ENCODE-proximal, PAZAR
- TP53: CollecTRI, DoRothEA, ExTRI, FANTOM4, NTNU.Curated, RegNetwork, TRED, TRRUST; PMID 10510472, 12145208, 19022222, 8649821
- TPRG1L: DoRothEA, PAZAR; PMID 20019798
- TRA: DoRothEA, RegNetwork, TRED, TRRUST; PMID 1535773, 2237431
- TRAPPC3: DoRothEA, ENCODE-proximal, PAZAR
- TRB: CollecTRI, DoRothEA, ExTRI, RegNetwork, TRED, TRRUST; PMID 9780181, 1409722
- TRIM50: ENCODE-distal
- TRMT2A: ENCODE-proximal
- TRUB2: DoRothEA, ENCODE-proximal, PAZAR
- TSC2: DoRothEA, ENCODE-proximal, JASPAR, PAZAR
- TSPOAP1: DoRothEA, ENCODE-proximal, PAZAR
- TTC32: DoRothEA, ENCODE-proximal, PAZAR
- TTC34: DoRothEA, PAZAR; PMID 20019798
- TUBGCP5: DoRothEA, ENCODE-proximal, PAZAR
- TXNRD2 (thioredoxin reductase 2): DoRothEA, ENCODE-proximal, PAZAR, ReMap
- UBAC1: ARACNe-GTEx, DoRothEA, ENCODE-distal, ENCODE-proximal, JASPAR, PAZAR
- UBE2D3: DoRothEA, ENCODE-proximal, PAZAR, ReMap
- UBE2J2: DoRothEA, PAZAR; PMID 20019798
- UBE2L3: DoRothEA, ENCODE-proximal, PAZAR
- UBE4B: DoRothEA, PAZAR; PMID 20019798
- UBIAD1: DoRothEA, PAZAR; PMID 20019798
- UBR4: DoRothEA, PAZAR, ReMap; PMID 20019798
- UBXN10: DoRothEA, PAZAR; PMID 20019798
- UCKL1: DoRothEA, ENCODE-proximal, PAZAR
- UFD1: ENCODE-proximal
- UNK: DoRothEA, ENCODE-proximal, PAZAR
- USP48: DoRothEA, ENCODE-proximal, PAZAR; PMID 20019798
- USP5: ARACNe-GTEx, DoRothEA, ENCODE-proximal, PAZAR
- VAMP3: DoRothEA, HOCOMOCO, PAZAR; PMID 20019798
- VARS1: DoRothEA, ENCODE-proximal, PAZAR
- VPS13D: DoRothEA, PAZAR; PMID 20019798
- VWF: ARACNe-GTEx, CollecTRI, DoRothEA, DoRothEA-A, HTRI, HTRIdb, PAZAR, ReMap, RegNetwork, SIGNOR, TFactS, TRED, TRRD, TRRUST; PMID 9444957
- WAS: CollecTRI, DoRothEA, PAZAR, RegNetwork, TRED, TRRUST; PMID 10066431
- WDR74: DoRothEA, ENCODE-proximal, PAZAR
- WRAP73: DoRothEA, PAZAR; PMID 20019798
- WT1: CollecTRI, DoRothEA, PAZAR, TRRUST; PMID 18064385
- XPC (XPC complex subunit, DNA damage recognition and repair factor): DoRothEA, ENCODE-proximal, PAZAR
- YDJC: DoRothEA, ENCODE-proximal, PAZAR
- YPEL1: DoRothEA, ENCODE-proximal, PAZAR
- ZBTB17: DoRothEA, PAZAR; PMID 20019798
- ZBTB48: DoRothEA, PAZAR; PMID 20019798
- ZFYVE28 (zinc finger FYVE-type containing 28): DoRothEA, ENCODE-proximal, PAZAR
- ZNF280B: DoRothEA, ENCODE-proximal, PAZAR
- ZNF74: DoRothEA, ENCODE-proximal, PAZAR
- ZSCAN22: DoRothEA, ENCODE-proximal, PAZAR
- ZYX: DoRothEA, ENCODE-proximal, PAZAR
- ZZZ3: DoRothEA, ENCODE-proximal, PAZAR
